ModE3 regulon
Methylibium petroleiphilum PM1, RegPrecise 3

Biological process: Tungsten homeostasis
Effector: Tungsten
Regulator family: ModE
Regulator locus tag: Mpe_A2224
Regulog: ModE3 - Comamonadaceae
Regulator type: Transcription factor
Regulation mode: repressor (activator)
Size: 4 genes in 1 operons
Method: comparative genomics reconstruction; positions are relative to the first gene's start codon

Regulated operons:
Operon tupA-tupC-tupB-modA
  Site: CTATGCATGCTCGTTCATAT at -102 (score 5.3)
  tupA (Mpe_A2223): Tungstate ABC-type transporter, permease protein
  tupC (Mpe_A2222): Tungstate ABC-type transporter, ATP-binding protein
  tupB (Mpe_A2221): Tungstate ABC-type transporter, substrate-binding protein
  modA (Mpe_A2220): Molybdenum ABC transporter, periplasmic molybdenum-binding protein ModA (TC 3.A.1.8.1)
